Diazoxide
organism not stated, Comparative Toxicogenomics Database, MeSH D003981

Diazoxide results in increased activity of protein:
- ABCC8, ABCC9 (PMID 21428460)
